Curated chemical-gene interactions, Comparative Toxicogenomics Database
Organism: Rattus norvegicus

The compound results in decreased expression of mRNA:
- Actb, Bcl9, Erbb2, Gapdh, Gsta2, Jun, Myc, Rpl13a, Rps9, Top1, Top2a, Ubc (PMID 12734338)
- Cnr1, Cnr2 (PMID 23151877)
- Drd2 (PMID 22791651)

The compound results in increased expression of mRNA:
- Bcl2l1, Ccne1, Gsr, Mdm2, Rasgrf1, Xrcc5 (PMID 12734338)
- Arrb2 (PMID 23174265)
- Htr2a (PMID 22791651)
- Penk (PMID 9645967)
- Th (PMID 18992715)

The compound binds to protein:
- Cnr1 (PMID 17397826)
- Cnr2 (PMID 10688601)

The compound results in increased activity of protein:
- Cnr1, Cnr2 (PMID 20522703)

The compound affects the localization of protein:
- Drd2, Htr2a (PMID 22791651)

The compound results in increased expression of protein:
- Arrb2 (PMID 23174265)

The compound affects the expression of mRNA:
- Cnr1 (PMID 10461028)

Interactions in context:
- the compound results in increased phosphorylation of and results in increased activity of AKT1 protein (PMID 12734338)
- CNR2 protein affects the reaction [the compound results in increased phosphorylation of and results in increased activity of AKT1 protein] (PMID 12734338)
- the compound promotes the reaction [ARRB2 protein binds to MAPK1 protein binds to MAPK3 protein] (PMID 23174265)
- ARRB2 mutant form inhibits the reaction [the compound affects the localization of MAPK1 protein] (PMID 23174265)
- ARRB2 mutant form inhibits the reaction [the compound affects the localization of MAPK3 protein] (PMID 23174265)
- CNR2 mutant form inhibits the reaction [the compound results in increased expression of ARRB2 mRNA] (PMID 23174265)
- JTE 907 inhibits the reaction [the compound results in increased expression of ARRB2 mRNA] (PMID 23174265)
- 3-(2-cyano-3-(trifluoromethyl)phenoxy)phenyl-4,4,4-trifluoro-1-butanesulfonate analog inhibits the reaction [the compound binds to CNR1 protein] (PMID 21880487)
- 3-(2-cyano-3-(trifluoromethyl)phenoxy)phenyl-4,4,4-trifluoro-1-butanesulfonate inhibits the reaction [the compound binds to CNR1 protein] (PMID 21880487)
- the compound binds to and results in increased activity of CNR1 protein (PMID 17953657)
- [the compound binds to and results in increased activity of CNR1 protein] affects the reaction [Potassium Chloride results in increased transport of Calcium] (PMID 12421626)
- [the compound binds to and results in increased activity of CNR1 protein] inhibits the reaction [IFNG protein affects the reaction [Lipopolysaccharides results in increased abundance of Nitric Oxide]] (PMID 11727767)
- [the compound binds to and results in increased activity of CNR1 protein] inhibits the reaction [Potassium results in increased transport of Calcium] (PMID 14973253)
- [the compound binds to and results in increased activity of CNR1 protein] which results in increased abundance of Cyclic AMP (PMID 17953657)
- [the compound binds to and results in increased activity of CNR1 protein] which results in increased phosphorylation of PPP1R1B protein (PMID 17953657)
- CNR1 protein affects the reaction [the compound inhibits the reaction [Potassium Chloride results in increased transport of Calcium]] (PMID 12421626)
- CNR1 protein affects the reaction [the compound results in decreased abundance of Nitric Oxide] (PMID 10027878)
- dibenzofuran analog inhibits the reaction [the compound binds to CNR1 protein] (PMID 21880487)
- Ibuprofen analog inhibits the reaction [the compound binds to CNR1 protein] (PMID 17397826)
- Pertussis Toxin inhibits the reaction [[the compound binds to and results in increased activity of CNR1 protein] inhibits the reaction [Potassium results in increased transport of Calcium]] (PMID 14973253)
- Rimonabant inhibits the reaction [[the compound binds to and results in increased activity of CNR1 protein] inhibits the reaction [IFNG protein affects the reaction [Lipopolysaccharides results in increased abundance of Nitric Oxide]]] (PMID 11727767)
- Rimonabant inhibits the reaction [[the compound binds to and results in increased activity of CNR1 protein] inhibits the reaction [Potassium Chloride results in increased transport of Calcium]] (PMID 12421626)
- Rimonabant inhibits the reaction [[the compound binds to and results in increased activity of CNR1 protein] which results in decreased abundance of Nitric Oxide] (PMID 10027878)
- the compound binds to and results in increased activity of CNR2 protein (PMID 21871882)
- CNR2 protein affects the reaction [the compound results in increased phosphorylation of and results in increased activity of MAPK1 protein] (PMID 12734338)
- CNR2 protein affects the reaction [the compound results in increased phosphorylation of and results in increased activity of MAPK3 protein] (PMID 12734338)
- N'-((3Z)-1-(1-hexyl)-2-oxo-1,2-dihydro-3H-indol-3-ylidene)benzohydrazide inhibits the reaction [the compound binds to CNR2 protein] (PMID 20522703)
- the compound promotes the reaction [HTR2A protein binds to DRD2 protein] (PMID 22791651)
- the compound results in increased expression of and results in increased activity of HTR2A protein (PMID 23151877)
- JTE 907 inhibits the reaction [the compound results in increased expression of HTR2A mRNA] (PMID 23151877)
- the compound inhibits the reaction [Lipopolysaccharides results in increased expression of IL1B protein] (PMID 21492165)
- the compound inhibits the reaction [Lipopolysaccharides results in increased expression of IL6 protein] (PMID 21492165)
- the compound results in increased phosphorylation of and affects the localization of MAPK1 protein (PMID 23174265)
- the compound results in increased phosphorylation of and results in increased activity of MAPK1 protein (PMID 12657697, 12734338)
- Rimonabant inhibits the reaction [the compound results in increased phosphorylation of and results in increased activity of MAPK1 protein] (PMID 12657697)
- the compound results in increased phosphorylation of and affects the localization of MAPK3 protein (PMID 23174265)
- the compound results in increased phosphorylation of and results in increased activity of MAPK3 protein (PMID 12657697, 12734338)
- Rimonabant inhibits the reaction [the compound results in increased phosphorylation of and results in increased activity of MAPK3 protein] (PMID 12657697)
- the compound promotes the reaction [dimethoxy-4-indophenyl-2-aminopropane results in increased expression of PRL protein] (PMID 23721787)
- the compound inhibits the reaction [Colforsin results in increased expression of TH mRNA] (PMID 18992715)
- bisindolylmaleimide I inhibits the reaction [the compound results in increased expression of TH mRNA] (PMID 18992715)
- chelerythrine inhibits the reaction [the compound results in increased expression of TH mRNA] (PMID 18992715)
- Pertussis Toxin affects the reaction [the compound results in increased expression of TH mRNA] (PMID 18992715)
- the compound inhibits the reaction [lipopolysaccharide, E. coli O26-B6 results in increased expression of TNF protein] (PMID 12509806)
- the compound inhibits the reaction [Lipopolysaccharides results in increased expression of TNF protein] (PMID 21492165)
- the compound binds to and results in increased activity of TRPA1 protein (PMID 18550765)
- the compound binds to and results in increased activity of TRPV2 protein (PMID 18550765)

Effects on cell and tissue processes:
- the compound results in decreased action potential, in Hippocampus, Neurons, Cells, Cultured (PMID 27262380)
- 1-(2,3-dichlorobenzoyl)-5-methoxy-2-methyl-(2-(mopholin-4-yl)ethyl)-1H-indole inhibits the reaction [the compound results in increased activation of adenylate cyclase activity], in HEK293 Cells (PMID 27927913)
- 3-(1,1-dimethyl-heptyl)-1-hydroxy-9-methoxy-benzo(c)chromen-6-one inhibits the reaction [the compound results in increased activation of adenylate cyclase activity], in HEK293 Cells (PMID 27927913)
- the compound results in increased activation of adenylate cyclase activity, in HEK293 Cells (PMID 27927913)
- 1-(2,3-dichlorobenzoyl)-5-methoxy-2-methyl-(2-(mopholin-4-yl)ethyl)-1H-indole inhibits the reaction [the compound inhibits the reaction [Colforsin results in increased cAMP metabolic process]], in HEK293 Cells (PMID 27927913)
- 1-(2,3-dichlorobenzoyl)-5-methoxy-2-methyl-(2-(mopholin-4-yl)ethyl)-1H-indole inhibits the reaction [the compound inhibits the reaction [[Colforsin results in increased cAMP metabolic process] which results in increased abundance of Cyclic AMP]], in HEK293 Cells (PMID 27927913)
- 3-(1,1-dimethyl-heptyl)-1-hydroxy-9-methoxy-benzo(c)chromen-6-one inhibits the reaction [the compound inhibits the reaction [Colforsin results in increased cAMP metabolic process]], in HEK293 Cells (PMID 27927913)
- 3-(1,1-dimethyl-heptyl)-1-hydroxy-9-methoxy-benzo(c)chromen-6-one inhibits the reaction [the compound inhibits the reaction [[Colforsin results in increased cAMP metabolic process] which results in increased abundance of Cyclic AMP]], in HEK293 Cells (PMID 27927913)
- the compound inhibits the reaction [Colforsin results in increased cAMP metabolic process], in HEK293 Cells (PMID 27927913)
- the compound inhibits the reaction [[Colforsin results in increased cAMP metabolic process] which results in increased abundance of Cyclic AMP], in HEK293 Cells (PMID 27927913)
- the compound results in increased heat dissipation, in Body Regions (PMID 28846955)
- Rimonabant inhibits the reaction [the compound results in increased heat dissipation], in Body Regions (PMID 28846955)
- the compound promotes the reaction [Ethanol results in decreased multicellular organism growth], in Body Regions (PMID 30943441)
- the compound results in decreased multicellular organism growth, in Body Regions (PMID 30943441)
- Ethanol promotes the reaction [the compound results in decreased multicellular organism growth], in Body Regions (PMID 30943441)
- the compound results in increased positive regulation of apoptotic process, in Astrocytes, Cell Line, Tumor (PMID 26255146)
- 1-(2,3-dichlorobenzoyl)-5-methoxy-2-methyl-(2-(mopholin-4-yl)ethyl)-1H-indole inhibits the reaction [the compound results in increased positive regulation of ERK1 and ERK2 cascade], in HEK293 Cells (PMID 27927913)
- 3-(1,1-dimethyl-heptyl)-1-hydroxy-9-methoxy-benzo(c)chromen-6-one inhibits the reaction [the compound results in increased positive regulation of ERK1 and ERK2 cascade], in HEK293 Cells (PMID 27927913)
- the compound results in increased positive regulation of ERK1 and ERK2 cascade, in HEK293 Cells (PMID 27927913)
- 1-(2,3-dichlorobenzoyl)-5-methoxy-2-methyl-(2-(mopholin-4-yl)ethyl)-1H-indole inhibits the reaction [the compound results in increased positive regulation of G protein-coupled receptor internalization], in HEK293 Cells (PMID 27927913)
- 1-(2,3-dichlorobenzoyl)-5-methoxy-2-methyl-(2-(mopholin-4-yl)ethyl)-1H-indole inhibits the reaction [[the compound results in increased positive regulation of G protein-coupled receptor internalization] which results in increased uptake of CNR1 protein], in HEK293 Cells (PMID 27927913)
- 3-(1,1-dimethyl-heptyl)-1-hydroxy-9-methoxy-benzo(c)chromen-6-one inhibits the reaction [the compound results in increased positive regulation of G protein-coupled receptor internalization], in HEK293 Cells (PMID 27927913)
- 3-(1,1-dimethyl-heptyl)-1-hydroxy-9-methoxy-benzo(c)chromen-6-one inhibits the reaction [[the compound results in increased positive regulation of G protein-coupled receptor internalization] which results in increased uptake of CNR1 protein], in HEK293 Cells (PMID 27927913)
- the compound results in increased positive regulation of G protein-coupled receptor internalization, in HEK293 Cells (PMID 27927913)
- [the compound results in increased positive regulation of G protein-coupled receptor internalization] which results in increased uptake of CNR1 protein, in HEK293 Cells (PMID 27927913)
- the compound results in increased positive regulation of relaxation of cardiac muscle, in Heart Ventricles (PMID 33338514)
- Cannabidiol inhibits the reaction [[Desoxycorticosterone co-treated with Sodium Chloride] inhibits the reaction [the compound results in increased positive regulation of relaxation of cardiac muscle]], in Heart Ventricles (PMID 33338514)
- [Desoxycorticosterone co-treated with Sodium Chloride] inhibits the reaction [the compound results in increased positive regulation of relaxation of cardiac muscle], in Heart Ventricles (PMID 33338514)
- the compound promotes the reaction [Ethanol results in decreased psychomotor behavior] (PMID 30943441)
- the compound results in increased psychomotor behavior (PMID 30943441)
- the compound affects regulation of membrane hyperpolarization, in Pituitary Gland, Cell Line, Tumor (PMID 26398720)

Compound: 3-(2-hydroxy-4-(1,1-dimethylheptyl)phenyl)-4-(3-hydroxypropyl)cyclohexanol (MeSH C054649)
